Bone Regeneration and Oxidative Stress: An Updated Overview
Bone Regeneration and Oxidative Stress: An Updated Overview. Adrian Emilian Bădilă, et al. Antioxidants (Basel). 2022 Feb;11(2):318. PMC8868092, F4

The signaling pathway for osteoclasts differentiation (adapted from an open-access source) [].

Candidate Homo sapiens genes, from OCR of the figure and alias matching: LEP, TNFSF11, TNFRSF11A, TRAF6, NFATC1, NFKB1, FOS, FOSB, JUN, JUNB, JUND
